Pathway figure: Molecular mechanism of 17Beta-estradiol degradation by immobilized laccase on silver nanoparticles and its impact on apoptosis in hormone-sensitive MCF-7 breast cancer cells
Paper: Exploring the Anticancer Potential of Coriolus versicolor in Breast Cancer: A Review. Marta Ziaja-Sołtys, et al. Curr Issues Mol Biol. 2025 Oct;47(10). PMC12564590, F2

Caption: Molecular mechanism of 17β-estradiol degradation by immobilized laccase on silver nanoparticles and its impact on apoptosis in hormone-sensitive MCF-7 breast cancer cells. Immobilized laccase on silver nanoparticles (AgNPs) catalyzes the degradation of 17β-estradiol, reducing its availability for estrogen receptor (ER) activation. This leads to downregulation of the PI3K/Akt signaling pathway, which in turn decreases the expression of anti-apoptotic BCL-2 and pro-survival NF-κB, while simultaneously upregulating the tumor suppressor gene p53. The resulting shift in gene expression promotes apoptosis and inhibits proliferation, migration, and invasion of hormone-sensitive MCF-7 breast cancer cells
